Kinetic measurements of one enzymatic reaction
Homo sapiens: aldehyde dehydrogenase (NAD+) (EC 1.2.1.3), ALDH2 (P05091). Source: Kinetics and Specificity of Human Liver Aldehyde Dehydrogenases toward Aliphatic, Aromatic, and Fused Polycyclic Aldehydes (PMID 8605195).
  forward direction; tissue liver; pH 9.5, 25 °C; Km(2-Naphthaldehyde) 8e-09 ± 3e-09 M, kcat 4 ± 0.8333 s^-1

Reaction: NAD+ + H2O + 2-Naphthaldehyde <-> NADH + H+ + 2-Naphthoic acid (SABIO-RK)